Reaction: Violaceinic acid + Oxygen <=> Violacein + CO2 + H2O
KEGG reaction R11136

Equation
Violaceinic acid + Oxygen <=> Violacein + CO2 + H2O

Compounds
* H2O (C00001, H2O)
* Oxygen (C00007, O2)
* CO2 (C00011, CO2)
* Violaceinic acid (C21135, C21H15N3O4)
* Violacein (C21136, C20H13N3O3)

Substrate-product pairs
* Violaceinic acid / Violacein (RC03366)

Pathways
* Staurosporine biosynthesis (map00404)
* Metabolic pathways (map01100)
* Biosynthesis of secondary metabolites (map01110)

Modules
* Violacein biosynthesis, tryptophan => violacein (M00808)

Comment
* non-enzymatic

Cross-references
* RHEA: 49735
